Resistance to Janus kinase 2 (JAK2) inhibitors
Challenges and Perspectives for Therapeutic Targeting of Myeloproliferative Neoplasms. Sime Brkic, et al. Hemasphere. 2021 Jan;5(1):e516. PMC7773330, Figure 1

Mechanisms of resistance to Janus kinase 2 (JAK2) inhibitors. Resistance to JAK2 inhibition may develop via acquisition of JAK2 resistance mutations (genetic resistance) or via the formation of JAK family heterodimers of JAK2 with JAK1 or tyrosine kinase 2 (TYK2), which functionally sustain downstream signaling (adaptive resistance). Intrinsic resistance to JAK2 inhibition may relate to compensatory activation of downstream signaling pathways as, for example, the mitogen-activated protein kinase (MAPK) pathway due to bypass activation via receptor tyrosine kinases as, for example, platelet-derived growth factor receptor. The figure was created with BioRender. PI3K = phosphoinositide 3-kinase; STAT = signal transducer and activator of transcription.

Possible Mus musculus genes, matched automatically to the figure's text: Jak2, Tyk2, Apk
